Reaction: Decanoyl-CoA + Acceptor <-> trans-Dec-2-enoyl-CoA + Reduced acceptor (SABIO-RK)

Bos taurus: medium-chain-acyl-CoA dehydrogenase (EC 1.3.8.7), ACADM (Q3SZB4). Source: Purification and Properties of Acyl Coenzyme A Dehydrogenases from Bovine Liver. Formation of 2-trans,4-cis-decadienoyl Coenzyme A (PMID 6546382).
  - Acceptor + Decanoyl-CoA => Reduced acceptor + trans-Dec-2-enoyl-CoA; tissue liver; pH 8, 30 °C; Km(Decanoyl-CoA) 2.9e-06 M, Vmax 1.733e-05 katal g^-1, concentration(Decanoyl-CoA) 1e-06 to 0.0001 M
Bos taurus: medium-chain-acyl-CoA dehydrogenase (EC 1.3.8.7), ACADM (Q3SZB4). Source: Separation, Properties, and regulation of Acyl Coenzyme A dehydrogenase from Bovine Heart and Liver (PMID 7059177).
  - Decanoyl-CoA + Acceptor => Reduced acceptor + trans-Dec-2-enoyl-CoA; tissue heart; pH 7.6, 25 °C; Km(Decanoyl-CoA) 7e-07 M, concentration(Decanoyl-CoA) 2e-05 M
Bos taurus: long-chain-acyl-CoA dehydrogenase (EC 1.3.8.8). Source: Purification and Properties of Acyl Coenzyme A Dehydrogenases from Bovine Liver. Formation of 2-trans,4-cis-decadienoyl Coenzyme A (PMID 6546382).
  - Acceptor + Decanoyl-CoA => Reduced acceptor + trans-Dec-2-enoyl-CoA; tissue liver; pH 8, 30 °C; concentration(Decanoyl-CoA) 0.0001 to 0.01 M, Km(Decanoyl-CoA) 0.00013 M, Vmax 0.000525 katal g^-1
Bos taurus: long-chain-acyl-CoA dehydrogenase (EC 1.3.8.8), ACADM (Q3SZB4). Source: Separation, Properties, and regulation of Acyl Coenzyme A dehydrogenase from Bovine Heart and Liver (PMID 7059177).
  - Acceptor + Decanoyl-CoA => Reduced acceptor + trans-Dec-2-enoyl-CoA; tissue heart; pH 7.6, 25 °C; Km(Decanoyl-CoA) 1e-05 M, concentration(Decanoyl-CoA) 2e-05 M